Possible Homo sapiens genes, matched automatically to the figure's text: SMAD2, SMAD3, SMAD4

Caption: Potential mechanisms governing TGF-β1–induced HASM contraction. Agonist binding to a GPCR in airway smooth muscle induces both a Ca2+-dependent pathway through Gq/11 activation and a RhoA/ROCK-mediated Ca2+-sensitization pathway through G12/13 activation. In the Ca2+-dependent pathway, IP3 induces Ca2+ release from the sarcoplasmic reticulum stores. Increased [Ca2+]i activates Ca2+/CaMKII, which activates MLCK. MLCK phosphorylates MLC20, leading to actin-myosin cross-bridge cycling and contraction. In addition, RhoA/ROCK activation can suppress MLCP in the Ca2+-sensitization pathway, resulting in increased contractility. After TGF-β1 binding to TβR-I/II, TGF-β1 can signal through Smad-dependent or Smad-independent signaling pathways that may affect airway smooth muscle contractile function. α-SMA, α smooth muscle actin; [Ca2+]i, intracellular calcium; Ca2+/CaMKII, calcium/calmodulin-dependent kinase II; GPCR, G protein–coupled receptor; HASM, human airway smooth muscle; IP3, inositol-1,4,5-trisphophate; MAPK/ERK, mitogen-activated protein kinases/extracellular signal-regulated kinases; MLC20, 20-kD myosin light chain 20; MLCK, myosin light chain kinase; MLCP, myosin light-chain phosphatase; RhoA, ras homolog gene family, member A; SM22-α, smooth muscle protein 22-α.
Paper: Transforming Growth Factor β1 Function in Airway Remodeling and Hyperresponsiveness. The Missing Link?. Christie A. Ojiaku, et al. Am J Respir Cell Mol Biol. 2017 Apr;56(4):432-442. PMC5449515, Figure 2
Pathway figure: Mechanisms governing TGFB1–induced HASM contraction
